Schematic of TRIM21 antiviral mechanism
PMC4538650

Candidate Homo sapiens genes, from OCR of the figure and alias matching: UBE2W, UBE2N, UBE2V2, TRIM21, RIGI, TBK1, IRF3
